Altered NAD metabolism is associated with neurodegeneration
Role of NAD+ in regulating cellular and metabolic signaling pathways. Sara Amjad, et al. Mol Metab. 2021 Jul;49:101195. PMC7973386, F4

Altered NAD metabolism is associated with neurodegeneration. Axonal injury leads to the activation of SARM1, which reduces NAD + levels and leads to axonal degeneration. The overexpression of NMNAT1 inhibits SARM1 and protects injured axons. NAD levels are associated with axonal degradation, and impairment in the KYN pathway causes fluctuations in KYN pathway metabolite levels, which impairs the neurotransmission process and leads to neurodegeneration and the development of neurological disorders [].
